coenzyme F390 precursor 1 (cpd15873) in ModelSEED biochemistry

formula C42H42N6NiO14, charge -6, mass 913.0

BiGG f430p1

Formed in:
- 2 H2O + 2 ATP + 2 L-Glutamine + Ni2+ + Precorrin 2 <=> 2 ADP + 2 Phosphate + 2 L-Glutamate + 5 H+ + coenzyme F390 precursor 1 (rxn10508)
Consumed in:
- NADH + 2 H+ + coenzyme F390 precursor 1 <=> NAD + coenzyme F430 precursor 2 (rxn10509)